JMJD1C (Homo sapiens): relations recorded in Comparative Toxicogenomics Database
This database curates links between chemicals and genes. Its gene-to-gene pairs are inferred by rule, often only because both genes are linked to the same chemical, so the cited papers may not show a direct effect.

JMJD1C has its expression controlled by NOG [PMID 27188386]; PIK3CA [PMID 20453058].
JMJD1C has its state changed by ADIPOQ [PMID 19081562, 29389661]; AKR1C3 [PMID 19010312, 20036328, 29389661]; AQP7 [PMID 11972053, 32406909]; AQP9 [PMID 11972053, 19341753, 32406909]; AS3MT [PMID 28537708, 32406909]; BMP15 [PMID 22366471, 29389661]; BMP2 [PMID 23313114, 29389661]; CGA [PMID 19501113, 20378682, 22451503, 29389661]; CGB3 [PMID 8263139, 18191855, 19368227, 20130263, 22429990, 22461451 and 2 more]; CGB5 [PMID 8263139, 18191855, 19368227, 20130263, 22429990, 22461451 and 2 more]; CGB8 [PMID 8263139, 18191855, 19368227, 20130263, 22429990, 22461451 and 2 more]; COMT [PMID 15288375, 29389661]; CTSL [PMID 23968587, 32406909]; CYP19A1 [PMID 9435150, 16024248, 16030167, 16054388, 16569475, 21259292 and 4 more]; CYP1A1 [PMID 29389661, 31374317]; CYP2C19 [PMID 9714305, 29389661]; ESR1 [PMID 16061840, 29389661]; ESRRA [PMID 20351196, 29389661]; FGF8 [PMID 29389661]; FGF9 [PMID 22798350, 29389661]; FSHB [PMID 8263139, 17028438, 18535249, 19081562, 19501113, 22067323 and 12 more]; GDF9 [PMID 22366471, 29389661]; GSTO1 [PMID 16930657, 32406909]; HSD17B1 [PMID 16054388, 18855374, 29389661]; HSD17B12 [PMID 16166196, 17280614, 17641292, 29389661].
JMJD1C has its state changed by HSD17B2 [PMID 16054388, 29389661]; HSD17B4 [PMID 16054388, 29389661]; HSD17B7 [PMID 16054388, 29389661]; IGF1 [PMID 17656051, 19081562, 21239528, 21315524, 22798350, 23152920 and 2 more]; IGF2 [PMID 24055520, 29389661]; LHB [PMID 8263139, 19394185, 23433069, 29389661]; NAMPT [PMID 23315983, 29389661]; PNP [PMID 12928150, 19248796, 32406909]; PRL [PMID 2943108, 12650681, 29389661]; SLCO1B1 [PMID 16479312, 32406909]; SULT1E1 [PMID 29389661]; TGFB1 [PMID 18635743, 29389661]; TNF [PMID 16030167, 29389661].
JMJD1C is affected by (-)-demecolcine [PMID 23649840]; 17beta-estradiol [PMID 29389661]; 17beta-hydroxy-17-methylestra-4,9,11-trien-3-one [PMID 28751236]; 2-methylcholine [PMID 21179406]; 2-palmitoylglycerol [PMID 37199045]; 4,4'-sulfonyldiphenol [PMID 29389661, 31601247]; Arsenic [PMID 25304211]; Delta(9)-tetrahydrocannabinol [PMID 32103029]; FR900359 [PMID 37730182]; N(alpha)-methyl-L-tryptophan [PMID 31054353]; Resveratrol [PMID 23557933]; Silver [PMID 26014281]; Vincristine [PMID 23649840]; Zinc deficiency [PMID 18593933]; aflatoxin B1 [PMID 27153756]; all-trans-retinoic acid [PMID 33167477]; aristolochic acid A [PMID 33212167]; arsenite(3-) [PMID 32406909]; atrazine [PMID 22378314]; benzo[a]pyrene [PMID 27901495, 30157460]; benzo[a]pyrene diol epoxide I [PMID 19150397, 20018196]; bisphenol A [PMID 28751236, 31601247]; cadmium atom [PMID 35301059]; caffeine [PMID 35688186]; cisplatin [PMID 27392435].
JMJD1C is affected by cobalt dichloride [PMID 19376846]; coumarin [PMID 35688186]; crocidolite asbestos [PMID 18687144]; dicrotophos [PMID 28302478]; dorsomorphin [PMID 27188386]; doxorubicin [PMID 29803840]; formaldehyde [PMID 20655997]; geldanamycin [PMID 26705709]; geraniol [PMID 27683099]; hexadecanoic acid [PMID 28073184]; hydralazine [PMID 17183730]; lead(0) [PMID 19921347]; mercury dichloride [PMID 27188386]; methylmercury chloride [PMID 28001369]; paracetamol [PMID 21420995, 22230336]; perfluorooctane-1-sulfonic acid [PMID 27153767]; phenylmercury acetate [PMID 26272509, 27188386]; thimerosal [PMID 27188386]; trichostatin A [PMID 24935251, 26272509]; valproic acid [PMID 17183730, 23179753, 25192806, 25979313, 26272509, 27188386 and 1 more].
JMJD1C is in a complex with AR; ESR1; G3BP1.